Reaction catalysed:
- (9Z,12Z)-octadecadienoyl-CoA + 2 Fe(II)-[cytochrome b5] + O2 + 2 H(+) = (6Z,9Z,12Z)-octadecatrienoyl-CoA + 2 Fe(III)-[cytochrome b5] + 2 H2O
- (9Z,12Z,15Z)-octadecatrienoyl-CoA + 2 Fe(II)-[cytochrome b5] + O2 + 2 H(+) = (6Z,9Z,12Z,15Z)-octadecatetraenoyl-CoA + 2 Fe(III)-[cytochrome b5] + 2 H2O
Rhea reactions: (9Z,12Z)-octadecadienoyl-CoA + 2 Fe(II)-[cytochrome b5] + O2 + 2 H(+) = (6Z,9Z,12Z)-octadecatrienoyl-CoA + 2 Fe(III)-[cytochrome b5] + 2 H2O (RHEA:47140); (9Z,12Z,15Z)-octadecatrienoyl-CoA + 2 Fe(II)-[cytochrome b5] + O2 + 2 H(+) = (6Z,9Z,12Z,15Z)-octadecatetraenoyl-CoA + 2 Fe(III)-[cytochrome b5] + 2 H2O (RHEA:47144)
Pathways recorded on its proteins:
- Lipid metabolism; polyunsaturated fatty acid biosynthesis (11)

Swiss-Prot proteins (11 in 11 organisms):
- Bos taurus (Bovine): FADS2 (A4FV48)
- Caenorhabditis elegans: fat-3 (Q23221)
- Danio rerio (Zebrafish) (Brachydanio rerio): fads2 (Q9DEX7)
- Homo sapiens (Human): FADS2 (O95864)
- Macaca fascicularis (Crab-eating macaque) (Cynomolgus monkey): FADS2 (Q4R749)
- Mus musculus (Mouse): Fads2 (Q9Z0R9)
- Papio anubis (Olive baboon): FADS2 (B8R1K0)
- Pongo abelii (Sumatran orangutan) (Pongo pygmaeus abelii): FADS2 (Q5REA7)
- Rattus norvegicus (Rat): Fads2 (Q9Z122)
- Siganus canaliculatus (White-spotted spinefoot) (Chaetodon canaliculatus): fad1 (B2KKL4)
- Tachysurus fulvidraco (Yellow catfish) (Pimelodus fulvidraco): FADS2 (A0A0C5PRW9)

This is EC 1.14.19.3, acyl-CoA 6-desaturase.
Other names: Delta(6)-acyl CoA desaturase; Delta(6)-desaturase; Delta(6)-fatty acyl-CoA desaturase; fatty acid 6-desaturase; fatty acid Delta(6)-desaturase; linoleate desaturase; linoleic acid desaturase; linoleoyl CoA desaturase; linoleoyl-CoA desaturase; linoleoyl-coenzyme A desaturase; long-chain fatty acid Delta(6)-desaturase
Class: Oxidoreductases (EC 1.-.-.-) > Acting on paired donors, with incorporation or reduction of molecular oxygen. The oxygen incorporated need not be derived from O2 (EC 1.14.-.-) > With oxidation of a pair of donors resulting in the reduction of molecular oxygen to two molecules of water (EC 1.14.19.-)
Comments:
- The enzyme introduces a cis double bond at carbon 6 of acyl-CoAs.
- It is a front-end desaturase, introducing the new double bond between a pre-existing double bond and the carboxyl-end of the fatty acid.
- The human enzyme has a broad substrate range; it also acts on palmitoyl-CoA, generating sapienoyl-CoA, and on (9Z,12Z,15Z,18Z,21Z)-tetracosa-9,12,15,18,21-pentaenoyl-CoA, converting it to (6Z,9Z,12Z,15Z,18Z,21Z)-tetracosa-6,9,12,15,18,21-hexaenoyl-CoA as part of a pathway that produces docosahexaenoate.
- The enzyme contains a cytochrome b5 domain that is assumed to act in vivo as the electron donor to the active site of the desaturase.
- Formerly EC 1.14.99.25.
